MLKL: innate immunity interactions
Curated in InnateDB. Organism: Homo sapiens.

- RIPK3 physically associates with MLKL (physical association). coimmunoprecipitation, fibroblast, connective tissue, PMID 23612963